L-proline biosynthesis in Homo sapiens (Human)

Class: Amino-acid biosynthesis

Sub-pathway: L-glutamate 5-semialdehyde from L-glutamate
Step 1 of 2: Delta-1-pyrroline-5-carboxylate synthase, gene ALDH18A1, UniProt P54886, EC 2.7.2.11, 1.2.1.41
  L-glutamate + ATP = L-glutamyl 5-phosphate + ADP [RHEA:14877] PMID:26297558
  L-glutamate 5-semialdehyde + phosphate + NADP(+) = L-glutamyl 5-phosphate + NADPH + H(+) [RHEA:19541] PMID:26297558
  Regulation: Isoform Short: Inhibited by L-ornithine with a Ki of approximately 0.25 mm. Isoform Long: Insensitive to ornithine inhibition. This is due to the two amino acid insert which abolishes feedback inhibition of P5CS activity by L-ornithine.
  Location: Mitochondrion. Mitochondrion matrix
  Function: Bifunctional enzyme that converts glutamate to glutamate 5-semialdehyde, an intermediate in the biosynthesis of proline, ornithine and arginine.
  Evidence for the pathway: experimental (PMID:26297558)
Step 2 of 2: Delta-1-pyrroline-5-carboxylate synthase, gene ALDH18A1, UniProt P54886, EC 2.7.2.11, 1.2.1.41
  L-glutamate + ATP = L-glutamyl 5-phosphate + ADP [RHEA:14877] PMID:26297558
  L-glutamate 5-semialdehyde + phosphate + NADP(+) = L-glutamyl 5-phosphate + NADPH + H(+) [RHEA:19541] PMID:26297558
  Regulation: Isoform Short: Inhibited by L-ornithine with a Ki of approximately 0.25 mm. Isoform Long: Insensitive to ornithine inhibition. This is due to the two amino acid insert which abolishes feedback inhibition of P5CS activity by L-ornithine.
  Location: Mitochondrion. Mitochondrion matrix
  Evidence for the pathway: experimental (PMID:26297558)

Sub-pathway: L-glutamate 5-semialdehyde from L-ornithine
Step 1 of 1: Ornithine aminotransferase, mitochondrial, gene OAT, UniProt P04181, EC 2.6.1.13
  L-ornithine + 2-oxoglutarate <=> L-glutamate 5-semialdehyde + L-glutamate [RHEA:25160] PMID:1737786, PMID:23076989
  Cofactors: pyridoxal 5'-phosphate
  Location: Mitochondrion matrix
  Function: Catalyzes the reversible interconversion of L-ornithine and 2-oxoglutarate to L-glutamate semialdehyde and L-glutamate.
  Evidence for the pathway: curator inference (PMID:1737786, PMID:23076989)

Sub-pathway: L-proline from L-glutamate 5-semialdehyde
Step 1 of 1: Pyrroline-5-carboxylate reductase 1, mitochondrial, gene PYCR1, UniProt P32322, EC 1.5.1.2
  (S)-1-pyrroline-5-carboxylate + NADPH + 2 H(+) => L-proline + NADP(+) [RHEA:14109] PMID:16730026, PMID:23024808, PMID:28258219
  (S)-1-pyrroline-5-carboxylate + NADH + 2 H(+) => L-proline + NAD(+) [RHEA:14105] PMID:16730026, PMID:23024808, PMID:28258219
  Regulation: Subject to competitive inhibition by the reaction product proline (PubMed:16730026, PubMed:23024808). Subject to competitive inhibition by stearoyl coenzyme A (PubMed:16730026).
  Location: Mitochondrion
Step 1 of 1: Pyrroline-5-carboxylate reductase 2, gene PYCR2, UniProt Q96C36, EC 1.5.1.2
  (S)-1-pyrroline-5-carboxylate + NADPH + 2 H(+) => L-proline + NADP(+) [RHEA:14109] PMID:23024808, PMID:2722838, PMID:6894153
  (S)-1-pyrroline-5-carboxylate + NADH + 2 H(+) => L-proline + NAD(+) [RHEA:14105] PMID:23024808, PMID:2722838, PMID:6894153
  Regulation: Subject to competitive inhibition by NADP (PubMed:2722838, PubMed:6894153). Was reported not to be inhibited by proline (PubMed:2722838, PubMed:6894153). However other study demonstrated an inhibition by proline (PubMed:23024808).
  Location: Cytoplasm. Mitochondrion
Step 1 of 1: Pyrroline-5-carboxylate reductase 3, gene PYCR3, UniProt Q53H96, EC 1.5.1.2
  (S)-1-pyrroline-5-carboxylate + NADPH + 2 H(+) => L-proline + NADP(+) [RHEA:14109] PMID:23024808, PMID:36414121
  (S)-1-pyrroline-5-carboxylate + NADH + 2 H(+) => L-proline + NAD(+) [RHEA:14105] PMID:23024808, PMID:36414121
  Regulation: Competitive inhibition by proline analog N-formyl-L-proline (PubMed:36414121). Weakly inhibited by proline (PubMed:23024808, PubMed:36414121).
  Location: Cytoplasm
  Function: Oxidoreductase that catalyzes the last step in proline biosynthesis, which corresponds to the reduction of pyrroline-5-carboxylate (P5C) to L-proline using NAD(P)H (PubMed:23024808, PubMed:36414121). Proline is synthesized from either glutamate or ornithine; both are converted to P5C, and then to proline via pyrroline-5-carboxylate reductases (PYCRs) (PubMed:23024808). PYCR3 is exclusively linked to the biosynthesis of proline from ornithine (PubMed:23024808).
  Evidence for the pathway: experimental (PMID:23024808)
